Pathway figure: Peroxiredoxin 6 in the repair of peroxidized cell membranes and cell signaling
Paper: Peroxiredoxin 6 in the repair of peroxidized cell membranes and cell signaling. Aron B. Fisher. Arch Biochem Biophys. ;617:68-83. PMC5810417, F10
Text mining of the figure suggests these Homo sapiens genes: MAPK3, RAC2, MAPK1, MAPK9, MAPK14, MAPK12, CYBB, PC, RHOG, LPAR1, RAC1, MAPK11, RAC3, MAPK13, MAPK8, MAPK10

Caption: With an appropriate signal, Prdx6 is phosphorylated via mitogen activated protein kinase (MAPK) activity and binds to phospholipid in the cell membrane. LysoPC that is generated from PC by the PLA2 activity of Prdx6 can be metabolized via lysophospholipase D (lysoPLD) to lysophosphatidic acid (lysoPA). Interaction of lysoPA with its receptor (LPAR type 1) leads to release of rac (rac1 or 2 depending on cell type), one of the cytosolic protein co-factors required for NOX2 activation []. Other important co-factors for activation include phosphorylated p47phox and phosphorylated p67phox.
